Organism: Escherichia coli K-12

Components:
heme (CHEBI:30413)
appB (Cytochrome bd-II ubiquinol oxidase subunit 2, UniProt P26458)
appC (Cytochrome bd-II ubiquinol oxidase subunit 1, UniProt P26459)

EC: 7.1.1.3
Rhea reactions: RHEA:30251
Evidence: physical interaction evidence used in manual assertion (ECO:0000353); intact:EBI-11178339

Complex: Cytochrome bd-II ubiquinol oxidase complex
Complex Portal accession: CPX-269
Also called: cbdAB complex; Cytochrome bd-II oxidase; appBC complex; cyxAB complex

A protein complex integral to the bacterial electron transport chain. Electrons are donated by the oxidation of ubiquinol to ubiquinone and used to reduce molecular oxygen, generating a proton motive force using protons and electrons from opposite sides of the membrane to generate water. This complex appears to be expressed under micro-aerobic conditions or under conditions of phosphate starvation.

Gene Ontology: oxidoreductase activity, acting on diphenols and related substances as donors, oxygen as acceptor (GO:0016682); aerobic electron transport chain (GO:0019646); electron carrier activity (GO:0009055); oxidative phosphorylation (GO:0006119); cytochrome complex (GO:0070069); membrane (GO:0016020)